Organism: Saccharomyces cerevisiae S288C
EC: 2.7.7.13

## Function
Involved in cell wall synthesis where it is required for glycosylation. Involved in cell cycle progression through cell-size checkpoint.

## Reactions catalysed
D-Mannose 1-phosphate + Guanosine triphosphate + Hydrogen Ion => Pyrophosphate + Guanosine diphosphate mannose

Enzyme or complex: PSA1 (PSA1, UniProt P41940)